Organism: Homo sapiens
Category: Metabolite Pathway / Drug Action

Description
Zuclopenthixol is a weak H1-antihistamine. H1-antihistamines interfere with the agonist action of histamine at the H1 receptor and are administered to attenuate inflammatory process in order to treat conditions such as allergic rhinitis, allergic conjunctivitis, and urticaria. H1-antihistamines act on H1 receptors in T-cells to inhibit the immune response, in blood vessels to constrict dilated blood vessels, and in smooth muscles of lungs and intestines to relax those muscles. Allergies causes blood vessel dilation which causes swelling (edema) and fluid leakage. Zuclopenthixol inhibits the H1 histamine receptor on blood vessel endothelial cells. This normally activates the Gq signalling cascade which activates phospholipase C which catalyzes the production of Inositol 1,4,5-trisphosphate (IP3) and Diacylglycerol (DAG). Because of the inhibition, IP3 doesn't activate the release of calcium from the sarcoplasmic reticulum, and DAG doesn't activate the release of calcium into the cytosol of the endothelial cell. This causes a low concentration of calcium in the cytosol, and it, therefore, cannot bind to calmodulin. Calcium bound calmodulin is required for the activation of the calmodulin-binding domain of nitric oxide synthase. The inhibition of nitric oxide synthesis prevents the activation of myosin light chain phosphatase. This causes an accumulation of myosin light chain-phosphate which causes the muscle to contract and the blood vessel to constrict, decreasing the swelling and fluid leakage from the blood vessels caused by allergens.

Proteins
Protein kinase C alpha type (PRKCA, P17252); Histamine H1 receptor (HRH1, P35367); Nitric oxide synthase, endothelial (NOS3, P29474); Voltage-dependent P/Q-type calcium channel subunit alpha-1A (CACNA1A, O00555); Voltage-dependent L-type calcium channel subunit beta-1 (CACNB1, Q02641); Voltage-dependent calcium channel subunit alpha-2/delta-2 (CACNA2D2, Q9NY47); Inositol 1,4,5-trisphosphate receptor type 1 (ITPR1, Q14643); Myosin light chain 3 (MYL3, P08590); Calmodulin-1 (CALM1, P0DP23); Myosin light chain kinase, smooth muscle (MYLK, Q15746); Phospholipase; Calmodulin

Genes in the diagram
GNAQ, PLCB1, PPP1CB

Compounds and other labels in the diagram
Activation; Calcium; Citrulline; diacylglycerol; FAD; Flavin Mononucleotide; Histamine; Hydrogen Ion; Inhibition; Inositol 1,4,5-trisphosphate; L-Arginine; Magnesium; Manganese; NADP; NADPH; Nitric oxide; Oxygen; Phosphatidylinositol 4,5-bisphosphate; Protein; Tetrahydrobiopterin; Water; Zuclopenthixol

References
PMID 22035879, PMID 7913608, PMID 2174351, PMID 26499181, PMID 11752352, PMID 6701456, PMID 6387510, PMID 1678430, PMID 4074605, PMID 29126136, PMID 6385987, PMID 7925473, PMID 12508121, PMID 3417683, PMID 3357795, PMID 2789520, PMID 11118617

Pathway: Zuclopenthixol H1-Antihistamine Blood Vessel Constriction Action Pathway (SMP0175061, PW176748)